STXBP1: innate immunity interactions
Curated in InnateDB. Organism: Homo sapiens.

APP physically associates with STXBP1 (physical association). protein array, PMID 21832049